Target: SCML1
Organism: Homo sapiens
Identifier: Q9UN30
Protein name: Sex comb on midleg-like protein 1

Regulation collected from pathway and interaction resources:
- E2F4 (Transcription factor E2F4) regulates transcription of SCML1 [HTRIdb; PMID 17531812]

Intercellular roles and location: intracellular